3-((3-trifluoromethyl)phenyl)-5-((3-carboxyphenyl)methylene)-2-thioxo-4-thiazolidinone
organism not stated, Comparative Toxicogenomics Database, MeSH C482900

3-((3-trifluoromethyl)phenyl)-5-((3-carboxyphenyl)methylene)-2-thioxo-4-thiazolidinone results in decreased activity of protein:
- CFTR (PMID 21707078)

Interactions in context:
- 3-((3-trifluoromethyl)phenyl)-5-((3-carboxyphenyl)methylene)-2-thioxo-4-thiazolidinone inhibits the reaction [Resveratrol results in increased activity of CFTR protein] (PMID 24147347)
